Sphingolipid metabolism in Komagataella phaffii GS115
Subsystem of OptFlux repository model iLC915, a genome-scale metabolic model of Komagataella phaffii GS115. It holds 43 reactions and 14 genes.

1. Acyl-CoA:sphingosine N-acyltransferase (r364)
   Sphingosyl-phosphocholine_C23H50N2O5P + Acyl-CoA_C22H35N7O17P3SR <-> Sphingomyelin_C24H49N2O6PR + CoA_C21H36N7O16P3S  (cytoplasm)

2. Sphingomyelin cholinephosphohydrolase (r739)
   H2O_H2O + Sphingomyelin_C24H49N2O6PR <-> N-Acylsphingosine_C19H36NO3R + Choline phosphate_C5H15NO4P  (cytoplasm)

3. CDP-choline:N-acylsphingosine cholinephosphotransferase (r664)
   N-Acylsphingosine_C19H36NO3R + CDP-choline_C14H26N4O11P2 <-> CMP_C9H14N3O8P + Sphingomyelin_C24H49N2O6PR  (cytoplasm)

4. Sphingomyelin ceramide-phosphohydrolase (r749)
   H2O_H2O + Sphingomyelin_C24H49N2O6PR <-> Choline_C5H14NO + Ceramide 1-phosphate_C19H37NO6PR  (cytoplasm)

5. ceramide:phosphatidylcholine cholinephosphotransferase (r663)
   N-Acylsphingosine_C19H36NO3R + Phosphatidylcholine_C10H18NO8PR2 <-> 1,2-Diacyl-sn-glycerol_C5H6O5R2 + Sphingomyelin_C24H49N2O6PR  (cytoplasm)

6. UDP-glucose:N-acylsphingosine D-glucosyltransferase (r464)
   UDP-glucose_C15H24N2O17P2 + N-Acylsphingosine_C19H36NO3R -> UDP_C9H14N2O12P2 + Glucosylceramide_C25H46NO8R  (cytoplasm)
   Genes: PAS_chr3_0357

7. ATP:sphingosine 1-phosphotransferase; (r588)
   Sphingosine_C18H37NO2 + ATP_C10H16N5O13P3 -> ADP_C10H15N5O10P2 + Sphingosine 1-phosphate_C18H38NO5P  (cytoplasm)
   Genes: PAS_chr3_0399

8. Sphinganine-1-phosphate pamlmitaldehyde-lyase (r1333)
   Sphingosine 1-phosphate_C18H38NO5P -> Ethanolamine phosphate_C2H8NO4P + Hexadecenal_C16H30O  (cytoplasm)

9. hexadecanal:NADP+ delta2-oxidoreductase (r183)
   NADPH_C21H30N7O17P3 + Hexadecenal_C16H30O + H+_H -> Hexadecanal_C16H32O + NADP+_C21H29N7O17P3  (cytoplasm)

10. hexadecanal:NAD+ oxidoreductase (r166)
   NAD+_C21H28N7O14P2 + Hexadecanal_C16H32O + H2O_H2O <-> NADH_C21H29N7O14P2 + Hexadecanoic acid_C16H32O2 + H+_H  (cytoplasm)

11. hexadecanal:NAD+ oxidoreductase (r167)
   NAD+_C21H28N7O14P2 + H2O_H2O + Octadecanal_C18H36O <-> NADH_C21H29N7O14P2 + Octadecanoic acid_C18H36O2 + H+_H  (cytoplasm)

12. L-Kynurenine:2-oxoglutarate aminotransferase (r107)
   Sphinganine_C18H39NO2 + Oxygen_O2 + NADPH_C21H30N7O17P3 + H+_H -> H2O_H2O + NADP+_C21H29N7O17P3 + Phytosphingosine_C18H39NO3  (cytoplasm)
   Genes: PAS_chr3_0425

13. ethanolamine-phosphate phosphate-lyase (r954)
   Ethanolamine phosphate_C2H8NO4P + H2O_H2O -> Acetaldehyde_C2H4O + Orthophosphate_H3PO4 + NH3_NH3  (cytoplasm)

14. Sphinganine(C18:1), NADPH: oxygen oxidoreductase (r108)
   Oxygen_O2 + NADPH_C21H30N7O17P3 + Sphinganine(C18:1) + H+_H <-> H2O_H2O + Phytosphingosine(C18:1) + NADP+_C21H29N7O17P3  (cytoplasm)
   Genes: PAS_chr3_0939

15. Phytoceramide(C18:C24) amidohydrolase (r789)
   H2O_H2O + Phytoceramide(C18:C24) <-> Phytosphingosine(C18:1)  (cytoplasm)
   Genes: PAS_chr2-2_0252 or PAS_c034_0025

16. Phytoceramide(C18:C24) amidohydrolase (r787)
   H2O_H2O + Phytoceramide(C18:C26) <-> Phytosphingosine(C18:1)  (cytoplasm)
   Genes: PAS_chr2-2_0252 or PAS_c034_0025

17. Tetracosanoyl-CoA:Sphinganine(C18:1) N-acyltransferase (r370)
   Phytosphingosine(C18:1) + Tetracosanoyl-CoA_C45H82N7O17P3S -> Phytoceramide(C18:C24) + CoA_C21H36N7O16P3S  (cytoplasm)
   Genes: PAS_chr1-1_0358 or PAS_chr2-2_0193

18. Hexacosanoyl-CoA:Sphinganine(C18:1) N-acyltransferase (r371)
   Hexacosanoyl-CoA + Phytosphingosine(C18:1) -> Phytoceramide(C18:C26) + CoA_C21H36N7O16P3S  (cytoplasm)
   Genes: PAS_chr1-1_0358 or PAS_chr2-2_0193

19. ATP:Phytosphingosine(C20:1) 1-phosphotransferase (r592)
   Phytosphingosine(C18:1) + ATP_C10H16N5O13P3 -> ADP_C10H15N5O10P2 + Phytosphingosine(C18:1) 1-phosphate  (cytoplasm)
   Genes: PAS_chr3_0399

20. Sphinganine(C20:1), NADPH: oxygen oxidoreductase (r109)
   Oxygen_O2 + NADPH_C21H30N7O17P3 + H+_H + Sphinganine(C20:1) <-> H2O_H2O + Phytosphingosine(C20:1) + NADP+_C21H29N7O17P3  (cytoplasm)
   Genes: PAS_chr3_0939

21. Phytoceramide(C20:C24) amidohydrolase (r788)
   H2O_H2O + Phytoceramide(C20:C26) <-> Phytosphingosine(C20:1)  (cytoplasm)
   Genes: PAS_chr2-2_0252 or PAS_c034_0025

22. Phytoceramide(C20:C24) amidohydrolase (r790)
   H2O_H2O + Phytoceramide(C20:C24) <-> Phytosphingosine(C20:1)  (cytoplasm)
   Genes: PAS_chr2-2_0252 or PAS_c034_0025

23. Tetracosanoyl-CoA:Sphinganine(C20:1) N-acyltransferase (r372)
   Phytosphingosine(C20:1) + Tetracosanoyl-CoA_C45H82N7O17P3S -> Phytoceramide(C20:C24) + CoA_C21H36N7O16P3S  (cytoplasm)
   Genes: PAS_chr1-1_0358 or PAS_chr2-2_0193

24. Hexacosanoyl-CoA:Sphinganine(C20:1) N-acyltransferase (r373)
   Hexacosanoyl-CoA + Phytosphingosine(C20:1) -> Phytoceramide(C20:C26) + CoA_C21H36N7O16P3S  (cytoplasm)
   Genes: PAS_chr1-1_0358 or PAS_chr2-2_0193

25. ATP:Phytosphingosine(C20:1) 1-phosphotransferase (r591)
   Phytosphingosine(C20:1) + ATP_C10H16N5O13P3 -> ADP_C10H15N5O10P2 + Phytosphingosine(C20:1) 1-phosphate  (cytoplasm)
   Genes: PAS_chr3_0399

26. hexadecanal:NADP+ delta2-oxidoreductase (r184)
   Octadecenal + NADPH_C21H30N7O17P3 + H+_H -> Octadecanal_C18H36O + NADP+_C21H29N7O17P3  (cytoplasm)

27. Sphinganine:NADP+ 3-oxidoreductase (r28)
   NADPH_C21H30N7O17P3 + 3-Dehydrosphinganine_C18H37NO2 + H+_H -> Sphinganine_C18H39NO2 + NADP+_C21H29N7O17P3  (cytoplasm)
   Genes: PAS_chr1-4_0149

28. acyl-CoA:sphingosine N-acyltransferase (r366)
   Sphinganine_C18H39NO2 + Acyl-CoA_C22H35N7O17P3SR -> Dihydroceramide_C19H38NO3R + CoA_C21H36N7O16P3S  (cytoplasm)
   Genes: PAS_chr1-1_0358

29. ATP:sphinganine 1-phosphotransferase (r593)
   Sphinganine_C18H39NO2 + ATP_C10H16N5O13P3 -> Sphinganine 1-phosphate_C18H40NO5P + ADP_C10H15N5O10P2  (cytoplasm)
   Genes: PAS_chr3_0400

30. Palmitoyl-CoA:L-serine C-palmitoyltransferase (decarboxylating) (r401)
   L-Serine_C3H7NO3 + Octadecanoyl-CoA -> 3-Dehydrosphinganine(C20:1) + CO2_CO2 + CoA_C21H36N7O16P3S  (cytoplasm)
   Genes: PAS_chr3_0733 and PAS_FragB_0040

31. sphinganine:NADP+ 3-oxidoreductase (r27)
   3-Dehydrosphinganine(C20:1) + NADPH_C21H30N7O17P3 -> NADP(+) + Sphinganine(C20:1)  (cytoplasm)
   Genes: PAS_chr1-4_0149

32. Hexacosanoyl-CoA:Sphinganine(C20:1) N-acyltransferase (r367)
   Hexacosanoyl-CoA + Sphinganine(C20:1) -> Dihydroceramide(C20:C26) + CoA_C21H36N7O16P3S  (cytoplasm)
   Genes: PAS_chr1-1_0358 or PAS_chr2-2_0193

33. Tetracosanoyl-CoA:Sphinganine(C20:1) N-acyltransferase (r365)
   Tetracosanoyl-CoA_C45H82N7O17P3S + Sphinganine(C20:1) -> Dihydroceramide(C20:C24) + CoA_C21H36N7O16P3S  (cytoplasm)
   Genes: PAS_chr1-1_0358 or PAS_chr2-2_0193

34. ATP:Sphinganine(C20:1) 1-phosphotransferase (r590)
   Sphinganine(C20:1) + ATP_C10H16N5O13P3 -> ADP_C10H15N5O10P2 + Sphinganine(C20:1) 1-phosphate  (cytoplasm)
   Genes: PAS_chr3_0399

35. Sphinganine(C20:1)-1-phosphate palmitaldehyde-lyase (r875)
   Sphinganine(C20:1) 1-phosphate -> Ethanolamine phosphate_C2H8NO4P + Octadecenal  (cytoplasm)
   Genes: PAS_chr4_0598

36. Palmitoyl-CoA:L-serine C-palmitoyltransferase (decarboxylating) (r400)
   L-Serine_C3H7NO3 + Palmitoyl-CoA_C37H66N7O17P3S -> 3-Dehydrosphinganine(C18:1) + CO2_CO2 + CoA_C21H36N7O16P3S  (cytoplasm)
   Genes: PAS_chr3_0733 and PAS_FragB_0040

37. sphinganine:NADP+ 3-oxidoreductase (r26)
   3-Dehydrosphinganine(C18:1) + NADPH_C21H30N7O17P3 -> NADP(+) + Sphinganine(C18:1)  (cytoplasm)
   Genes: PAS_chr1-4_0149

38. Hexacosanoyl-CoA:Sphinganine(C18:1) N-acyltransferase (r369)
   Hexacosanoyl-CoA + Sphinganine(C18:1) -> CoA_C21H36N7O16P3S + Dihydroceramide(C18:C26)  (cytoplasm)
   Genes: PAS_chr1-1_0358 or PAS_chr2-2_0193

39. Tetracosanoyl-CoA:Sphinganine(C18:1) N-acyltransferase (r368)
   Tetracosanoyl-CoA_C45H82N7O17P3S + Sphinganine(C18:1) -> Dihydroceramide(C18:C24) + CoA_C21H36N7O16P3S  (cytoplasm)
   Genes: PAS_chr1-1_0358 or PAS_chr2-2_0193

40. ATP:Sphinganine(C18:1) 1-phosphotransferase (r589)
   Sphinganine(C18:1) + ATP_C10H16N5O13P3 -> ADP_C10H15N5O10P2 + Sphinganine(C18:1) 1-phosphate  (cytoplasm)
   Genes: PAS_chr3_0399

41. Sphinganine(C18:1) 1-phosphate palmitaldehyde-lyase (r874)
   Sphinganine(C18:1) 1-phosphate -> Ethanolamine phosphate_C2H8NO4P + Hexadecenal_C16H30O  (cytoplasm)
   Genes: PAS_chr4_0598

42. 3-sn-phosphatidate phosphohydrolase (r720)
   H2O_H2O + Sphinganine 1-phosphate_C18H40NO5P -> Sphinganine_C18H39NO2 + Orthophosphate_H3PO4  (endoplasmic reticulum)
   Genes: PAS_chr3_0597

43. N-acylsphingosine amidohydrolase (r786)
   Fatty acid_CHO2R + Sphinganine_C18H39NO2 -> H2O_H2O + Dihydroceramide_C19H38NO3R  (endoplasmic reticulum)
   Genes: PAS_chr2-2_0252 or PAS_c034_0025

Genes: PAS_chr3_0597, PAS_chr3_0425, PAS_chr3_0939, PAS_chr2-2_0252, PAS_c034_0025, PAS_chr1-1_0358, PAS_chr2-2_0193, PAS_chr3_0399, PAS_chr3_0400, PAS_chr1-4_0149, PAS_chr3_0733, PAS_FragB_0040, PAS_chr3_0357, PAS_chr4_0598